Peroxisome - yeast
KEGG reference pathway map04149
Class: Cellular Processes > Transport and catabolism

Peroxisomes are dynamic organelles essential for fatty acid beta-oxidation and hydrogen peroxide detoxification. Biogenesis occurs via two co-existing pathways. In growth and division, pre-existing peroxisomes import PMPs post-translationally from the cytosol, mainly via the Pex19-Pex3 system (direct pathway). Matrix proteins are imported via PTS1 (receptor Pex5) or PTS2 (Pex7 with co-receptor). Receptors recycle via mono-ubiquitination and the AAA ATPases Pex1/Pex6. Peroxisome elongation and fission are driven by the Pex11 family proteins, Fis1, and Dnm1. In de novo biogenesis (when peroxisomes are absent), certain PMPs insert into the ER (via Sec61 or GET pathway), sort to pre-peroxisomal ER domains, and bud as pre-peroxisomal vesicles (ppVs). Distinct ppV populations fuse to form import-competent peroxisomes. The Pex30 family proteins help regulate ER shaping and ppV formation. Pex11 and Pex30 family proteins also mediate peroxisome-organelle membrane contact sites. The system is highly flexible, allowing rapid adaptation to metabolic needs.

## Orthologs on the map
  glycerol-3-phosphate dehydrogenase (NAD+) (GPD1, K00006) [EC 1.1.1.8]: human GPD1L, GPD1; budding yeast GPD1, GPD2
  malate dehydrogenase (MDH2, K00026) [EC 1.1.1.37]: human MDH2; budding yeast MDH3, MDH1, MDH2
  isocitrate dehydrogenase (IDH1, IDH2, K00031) [EC 1.1.1.42]: human IDH1, IDH2; budding yeast IDP1, IDP2, IDP3; E. coli icd
  acyl-CoA oxidase (ACOX1_3, POX1, K00232) [EC 1.3.3.6]: human ACOX1, ACOX3; budding yeast POX1
  glutathione reductase (NADPH) (GSR, gor, K00383) [EC 1.8.1.7]: human GSR; budding yeast GLR1; E. coli gor
  kynurenine 3-monooxygenase (KMO, BNA4, K00486) [EC 1.14.13.9]: human KMO; budding yeast BNA4
  carnitine O-acetyltransferase (CRAT, K00624) [EC 2.3.1.7]: human CRAT; budding yeast YAT1, YAT2, CAT2
  acyl-coenzyme A thioesterase 1/2/4 (ACOT1_2_4, K01068) [EC 3.1.2.2]: human ACOT2, ACOT7, ACOT4, ACOT1; budding yeast TES1
  nicotinamidase (PNC1, K01440) [EC 3.5.1.19]: budding yeast PNC1
  arsenite/tail-anchored protein-transporting ATPase (arsA, ASNA1, K01551) [EC 7.3.2.7, 7.3.-.-]: human GET3; budding yeast GET3
  malate synthase (aceB, glcB, K01638) [EC 2.3.3.9]: budding yeast DAL7, MLS1; E. coli glcB, aceB
  citrate synthase (CS, gltA, K01647) [EC 2.3.3.1]: human CS; budding yeast CIT2, CIT1, CIT3; E. coli gltA
  homoaconitate hydratase (LYS4, K01705) [EC 4.2.1.36]: budding yeast LYS4
  cysteine-S-conjugate beta-lyase (metC, K01760) [EC 4.4.1.13]: budding yeast IRC7, STR3; E. coli metC
  long-chain-fatty-acid---CoA ligase (ACSL, fadD, K01897) [EC 6.2.1.3]: human ACSL1, ACSL3, ACSL4, ACSL6, ACSL5; budding yeast FAA2, FAA3, FAA4, FAA1; E. coli fadD
  catalase (katE, CAT, K03781) [EC 1.11.1.6]: human CAT; budding yeast CTA1, CTT1; E. coli katE
  solute carrier family 25 (mitochondrial adenine nucleotide translocator), member 4/5/6/31 (SLC25A4S, ANT, K05863): human SLC25A4, SLC25A5, SLC25A6, SLC25A31; budding yeast PET9, AAC3, AAC1
  mitofusin 2 (MFN2, FZO1, K06030) [EC 3.6.5.-]: human MFN2; budding yeast FZO1
  peroxin-2 (PEX2, PXMP3, K06664) [EC 2.3.2.27, 2.3.2.36]: human PEX2; budding yeast PEX2
  developmentally-regulated GTP-binding protein 1 (DRG1, RBG1, K06944) [EC 3.6.5.-]: human DRG1; budding yeast RBG1
  protein transport protein SEC61 subunit gamma and related proteins (SEC61G, SSS1, K07342): human SEC61G; budding yeast SSS1
  acetyl-CoA acyltransferase 1 (ACAA1, POT1, K07513) [EC 2.3.1.16]: human ACAA1; budding yeast POT1
  solute carrier family 27 (fatty acid transporter), member 1/4 (SLC27A1_4, FATP1_4, K08745) [EC 6.2.1.-]: human SLC27A4, SLC27A1; budding yeast FAT1
  protein transport protein SEC61 subunit beta (SEC61B, SBH2, K09481): human SEC61B; budding yeast SBH2, SBH1
  peroxin-4 (PEX4, K10689) [EC 2.3.2.23]: budding yeast PEX4
  protein transport protein SEC61 subunit alpha (SEC61A, K10956): human SEC61A1, SEC61A2; budding yeast SSH1, SEC61
  programmed cell death 6-interacting protein (PDCD6IP, ALIX, K12200): human PDCD6IP; budding yeast RIM20
  2-hydroxyacyl-CoA lyase (HACL1, K12261) [EC 4.1.2.63]: human HACL1; budding yeast PXP1
  2,4-dienoyl-CoA reductase [(3E)-enoyl-CoA-producing], peroxisomal (DECR2, SPS19, K13237) [EC 1.3.1.124]: human DECR2; budding yeast SPS19
  Delta3-Delta2-enoyl-CoA isomerase (ECI2, PECI, K13239) [EC 5.3.3.8]: human ECI2; budding yeast ECI1
  peroxin-16 (PEX16, K13335): human PEX16
  peroxin-3 (PEX3, K13336): human PEX3; budding yeast PEX3
  peroxin-19 (PEX19, K13337): human PEX19; budding yeast PEX19
  peroxin-1 (PEX1, K13338) [EC 3.6.4.-]: human PEX1; budding yeast PEX1
  peroxin-6 (PEX6, PXAAA1, K13339) [EC 3.6.4.-]: human PEX6; budding yeast PEX6
  peroxin-7 (PEX7, PTS2R, K13341): human PEX7; budding yeast PEX7
  peroxin-5 (PEX5, PXR1, K13342): human PEX5L, PEX5; budding yeast PEX5
  peroxin-14 (PEX14, K13343): human PEX14; budding yeast PEX14
  peroxin-13 (PEX13, K13344): human PEX13; budding yeast PEX13
  peroxin-12 (PEX12, PAF3, K13345): human PEX12; budding yeast PEX12
  peroxin-10 (PEX10, K13346) [EC 2.3.2.27]: human PEX10; budding yeast PEX10
  peroxin-11B (PEX11B, K13352): human 101060567, PEX11B; budding yeast PEX11
  solute carrier family 25 (peroxisomal adenine nucleotide transporter), member 17 (SLC25A17, PMP34, K13354): human SLC25A17; budding yeast ANT1
  aspartate aminotransferase, cytoplasmic (GOT1, AAT2, K14454) [EC 2.6.1.1]: human GOT1L1, GOT1; budding yeast AAT2
  multifunctional beta-oxidation protein (FOX2, K14729) [EC 4.2.1.-, 1.1.1.-]: budding yeast FOX2
  ATP-binding cassette, subfamily D (ALD), peroxisomal long-chain fatty acid import protein (PXA, K15628) [EC 7.6.2.4]: budding yeast PXA2, PXA1
  dynamin 1-like protein (DNM1L, DNM1, K17065) [EC 3.6.5.5]: human DNM1L; budding yeast DNM1
  receptor expression-enhancing protein 5/6 (REEP5_6, YOP1, K17279): human REEP5, REEP6; budding yeast YOP1
  mitochondrial distribution and morphology protein 34 (MDM34, MMM2, K17775): budding yeast MDM34
  mitochondrial fission 1 protein (FIS1, TTC11, K17969): human FIS1; budding yeast FIS1
  mitochondrial division protein 1 (MDV1, FIS2, K17970): budding yeast MDV1, CAF4
  oxalate---CoA ligase (AAE3, K22133) [EC 6.2.1.8]: budding yeast PCS60
  mitochondrial pyruvate carrier 1 (MPC1, K22138): human MPC1L, MPC1; budding yeast MPC1
  mitochondrial pyruvate carrier 2 (MPC2, K22139): human MPC2; budding yeast MPC3, MPC2
  peroxin-15 (PEX15, K22260): budding yeast PEX15
  Delta3,5-Delta2,4-dienoyl-CoA isomerase (DCI1, K22587) [EC 5.3.3.21]: budding yeast DCI1
  peroxisomal biogenesis factor 8 (PEX8, K28901)
  peroxisomal membrane protein 17 (PEX17, K28902)
  peroxisomal membrane protein 18/21 (PEX18_21, K28903)
  peroxisome assembly protein 22 (PEX22, K28904)
  peroxisomal membrane protein 25/27 (PEX25_27, K28905)
  peroxisomal membrane protein 28/29 (PEX28_29, K28906)
  peroxisomal membrane protein 30/31/32 (PEX30_31_32, K28907)
  peroxisomal membrane protein 34 (PEX34, K28908)
  peroxisomal biogenesis factor 39 (PEX39, K28910): human PEX39
  reticulon-like protein (RTN, K28992)
  peroxisome biogenesis protein 9 (PEX9, K28993)
  inheritance of peroxisomes protein 2 (INP2, K28994)
  inheritance of peroxisomes protein 1 (INP1, K28995)
  peroxisomal membrane protein LPX1 (LPX1, K28996) [EC 3.1.1.-]: budding yeast LPX1
  peroxisomal membrane protein LPX2 (LPX2, K28997)
  esterase (OVCA2, FSH, K28998) [EC 3.1.1.1]: human OVCA2
  peroxisomal protein 2 (PXP2, K28999)
  protein PBP4 (PBP4, K29000)
  glutathione dehydrogenase/transferase (GTO, K29001) [EC 1.8.5.1, 2.5.1.18]

## Related pathways
  Fatty acid degradation (map00071)
  Cysteine and methionine metabolism (map00270)
  Lysine biosynthesis (map00300)
  Tryptophan metabolism (map00380)
  Glyoxylate and dicarboxylate metabolism (map00630)

## References
  Deori NM and Nagotu S. Peroxisome biogenesis and inter-organelle communication: an indispensable role for Pex11 and Pex30 family proteins in yeast. Curr Genet 68:537-550 (2022) doi:10.1007/s00294-022-01254-y
  Farre JC et al. Peroxisome biogenesis, membrane contact sites, and quality control. EMBO Rep 20:embr.201846864 (2019) doi:10.15252/embr.201846864
  Kumar R et al. The peroxisome: an update on mysteries 3.0. Histochem Cell Biol 161:99-132 (2024) doi:10.1007/s00418-023-02259-5
  Das H et al. The yeast peroxisomal proteome at absolute quantitative scale. Histochem Cell Biol 164:8 (2026) doi:10.1007/s00418-026-02458-w
  Subramani S et al. Convergent and divergent mechanisms of peroxisomal and mitochondrial division. J Cell Biol 222:276144 (2023) doi:10.1083/jcb.202304076
  Deori NM et al. Peroxisomes: role in cellular ageing and age related disorders. Biogerontology 19:303-324 (2018) doi:10.1007/s10522-018-9761-9
  PubMed ids linked to this entry: 29968207, 30530632, 36242632, 37530713, 38244103, 41686312
